# Reduced FMN
KEGG compound C01847
Also called: FMNH2

Properties
Formula: C17H23N4O9P
Exact mass: 458.1203
Mol weight: 458.36

Reactions
Ethylnitronate + Oxygen + Reduced FMN <=> Acetaldehyde + Nitrite + FMN + H2O (R00025, EC 1.13.12.16)
(+)-Bornane-2,5-dione + Reduced FMN + Oxygen <=> 5-Oxo-1,2-campholide + FMN + H2O (R04102, EC 1.14.14.108)
2 Cob(II)yrinate a,c diamide + Reduced FMN <=> 2 Cob(I)yrinate a,c diamide + FMN + 2 H+ (R05218, EC 1.16.8.-)
Reduced FMN + NAD+ <=> FMN + NADH + H+ (R05705, EC 1.5.1.36, 1.5.1.39)
Reduced FMN + NADP+ <=> FMN + NADPH + H+ (R05706, EC 1.5.1.38, 1.5.1.39)
Alkanesulfonate + Reduced FMN + Oxygen <=> Aldehyde + FMN + Sulfite + H2O (R07210, EC 1.14.14.5)
(S)-Mandelate + FMN <=> alpha-Oxo-benzeneacetic acid + Reduced FMN (R07664, EC 1.1.99.31)
4-(gamma-L-Glutamylamino)butanoyl-[acp] + Reduced FMN + Oxygen <=> 4-(gamma-L-Glutamylamino)-(2S)-2-hydroxybutanoyl-[acp] + FMN + H2O (R08908, EC 1.14.14.13)
Reduced FMN + Oxygen <=> Dimethylbenzimidazole + D-Erythrose 4-phosphate + H2O (R09083, EC 1.13.11.79)
Dihydrokalafungin dihydroquinone form + Reduced FMN + Oxygen <=> DHKred-OH + FMN + H2O (R09313, EC 1.14.14.-)
6-Deoxydihydrokalafungin + Reduced FMN + Oxygen <=> Dihydrokalafungin + FMN + H2O (R09314, EC 1.14.14.-)
2-Amino-2-deoxyisochorismate + FMN <=> 3-(1-Carboxyvinyloxy)anthranilate + Reduced FMN (R09559, EC 1.3.8.16)
Nitrilotriacetic acid + Reduced FMN + Oxygen <=> Iminodiacetate + Glyoxylate + FMN + H2O (R09798, EC 1.14.14.10)
3-Hydroxy-9,10-secoandrosta-1,3,5(10)-triene-9,17-dione + Reduced FMN + Oxygen <=> 3,4-Dihydroxy-9,10-secoandrosta-1,3,5(10)-triene-9,17-dione + FMN + H2O (R09819, EC 1.14.14.12)
Uracil + Reduced FMN + Oxygen <=> (Z)-3-Ureidoacrylate peracid + FMN (R09936, EC 1.14.99.46)
Thymine + Reduced FMN + Oxygen <=> (Z)-2-Methylureidoacrylate peracid + FMN (R09937, EC 1.14.99.46)
Dimethyl sulfone + 2 Reduced FMN + 2 Oxygen <=> Methanesulfonic acid + Formaldehyde + 2 FMN + 2 H2O (R10203, EC 1.14.14.35)
Methanesulfonic acid + Reduced FMN + Oxygen <=> FMN + Sulfite + H2O + Formaldehyde (R10206, EC 1.14.14.34, 1.14.14.5)
Long-chain aldehyde + Reduced FMN + Oxygen <=> Long-chain fatty acid + hn + FMN + H2O (R10551, EC 1.14.14.3)
Dibenzothiophene + Reduced FMN + Oxygen <=> Dibenzothiophene-5-oxide + FMN + H2O (R11161, EC 1.14.14.21)
Dibenzothiophene-5-oxide + Reduced FMN + Oxygen <=> Dibenzothiophene-5,5-dioxide + FMN + H2O (R11162, EC 1.14.14.21)
Dibenzothiophene + 2 Reduced FMN + 2 Oxygen <=> Dibenzothiophene-5,5-dioxide + 2 FMN + 2 H2O (R11163, EC 1.14.14.21)
Dibenzothiophene-5,5-dioxide + Reduced FMN + Oxygen + NADH <=> 2'-Hydroxybiphenyl-2-sulfinate + FMN + H2O + NAD+ + H+ (R11164, EC 1.14.14.22)
Dimethylallyl phosphate + Reduced FMN <=> Prenylated FMNH2 + Orthophosphate (R11225, EC 2.5.1.129)
2-Methylpropanamine + Reduced FMN + Oxygen <=> N-(2-Methylpropanyl)hydroxylamine + FMN + H2O (R11404, EC 1.14.14.30)
EDTA + Reduced FMN + Oxygen <=> Ethylenediaminetriacetic acid + Glyoxylate + FMN + H2O (R11454, EC 1.14.14.33)
Ethylenediaminetriacetic acid + Reduced FMN + Oxygen <=> Ethylenediamine-N,N'-diacetic acid + Glyoxylate + FMN + H2O (R11455, EC 1.14.14.33)
EDTA + 2 Reduced FMN + 2 Oxygen <=> Ethylenediamine-N,N'-diacetic acid + 2 Glyoxylate + 2 FMN + 2 H2O (R11456, EC 1.14.14.33)
Dimethyl sulfone + Reduced FMN + Oxygen <=> Methanesulfinic acid + Formaldehyde + FMN + H2O (R11457, EC 1.14.14.35)
(-)-Bornane-2,5-dione + Reduced FMN + Oxygen <=> (-)-5-Oxo-1,2-campholide + FMN + H2O (R12149, EC 1.14.14.155)
Uracil + Reduced FMN + Oxygen + NADH <=> Ureidoacrylate + H2O + FMN + NAD+ + H+ (R12544, EC 1.14.99.46)
Thymine + Reduced FMN + Oxygen + NADH <=> Methylureidoacrylate + H2O + FMN + NAD+ + H+ (R12546, EC 1.14.99.46)
Coenzyme F420-0 + FMN <=> Dehydro coenzyme F420-0 + Reduced FMN (R12720, EC 1.3.8.17)
Reduced FMN + Oxygen <=> FMN-N5-peroxide (R12756, EC 1.14.14.22, 1.14.99.46)
Sulfoquinovose + Reduced FMN + Oxygen <=> 6-Dehydro-D-glucose + FMN + Sulfite + H2O (R13017, EC 1.14.14.181)
2 ATP + 2 L-Glutamine + 2 FMN <=> 2 AMP + 2 Diphosphate + 2 3-Amino-1,5-dihydropyridine-2,6-dione + 2 Reduced FMN (R13353, EC 4.3.3.9)
2 ATP + 2 L-Glutamine + Oxygen + 2 FMN <=> 2 AMP + 2 Diphosphate + Indigoidine + 2 H2O + 2 Reduced FMN (R13355, EC 4.3.3.9)
6-Sulfo-alpha-D-quinovose + Reduced FMN + Oxygen <=> 6-Dehydro-D-glucose + FMN + Sulfite + H2O (R13569, EC 1.14.14.181)
6-Sulfo-beta-D-quinovose + Reduced FMN + Oxygen <=> 6-Dehydro-D-glucose + FMN + Sulfite + H2O (R13570, EC 1.14.14.181)

Pathways
Riboflavin metabolism (map00740)
Biosynthesis of type II polyketide products (map01057)
Metabolic pathways (map01100)
Biosynthesis of cofactors (map01240)

Cross-references
PubChem: 4964
ChEBI: 16048
PDB-CCD: FNR[PDBj]
NIKKAJI: J1.888.371F
